RKM1
Saccharomyces cerevisiae, iPTMnet

Note: the organism is that of the substrates

Substrates (methylation sites) (4):
- RPL23A (60S ribosomal protein uL14 RPL23A): K106 (UniProt); K110 (UniProt); PMID 17327221
- RPL23B (60S ribosomal protein uL14 RPL23B): K106 (UniProt); K110 (UniProt); PMID 17327221
- RPS18A (40S ribosomal protein uS13 RPS18A): K48 (UniProt); PMID 22522802
- RPS18B (40S ribosomal protein uS13 RPS18B): K48 (UniProt); PMID 22522802
